# zinc finger homeobox protein 3
KEGG ortholog K09378
Symbol: ZFHX3, ATBF1

## Pathways
* Signaling pathways regulating pluripotency of stem cells (map04550)

## Diseases
* Prostate cancer (H00024)
* Spinocerebellar ataxia (SCA) (H00063)
* Atrial fibrillation (H00731)
* Idiopathic generalized epilepsies (H00808)

## Functional classification
* KEGG Orthology (KO) > Brite Hierarchies > Protein families: genetic information processing > Transcription factors
* Transcription factors > Eukaryotic type > Helix-turn-helix > Homeo domain ZF

## Genes in model organisms
* Homo sapiens (human): ZFHX3
* Mus musculus (house mouse): Zfhx3
* Caenorhabditis elegans (nematode): zfh-2
* Rattus norvegicus (rat): Zfhx3
* Danio rerio (zebrafish): zfhx3b, zfhx3a

## References
* Berry FB et al. Positive and negative regulation of myogenic differentiation of C2C12 cells by isoforms of the multiple homeodomain zinc finger transcription factor ATBF1. J Biol Chem 276:25057-65 (2001) doi:10.1074/jbc.M010378200
